TnmK1, Hydrolase (MITE MITE0000095; uniprot A0A125SA14, genpept AME18010.1)

Previously referenced retired MIBiG entry BGC0001378.

Reaction 1: cyclization. Catalyzes D-ring-forming Michael addition
  COC1=CC(C)=C2C(Nc3ccc(O)c4c3C(=O)c3ccccc3C4=O)C#CC=CC#CC1C2C=O => COC1=CC(C)=C2C3C#CC=CC#CC1C2(C=O)C1CC(=O)c2c(c(O)c4ccccc4c2O)C1=N3
  reaction SMARTS: [CH3:1][O:2][C:3]1[CH:33]2[CH:34]([CH:35]=[O:36])[C:7]([CH:8]([C:27]#[C:28][CH:29]=[CH:30][C:31]#[C:32]2)[NH:9][c:10]2[c:16]3[C:17]([c:19]4[c:24]([C:25](=[O:26])[c:15]3[c:13]([OH:14])[cH:12][cH:11]2)[cH:23][cH:22][cH:21][cH:20]4)=[O:18])=[C:5]([CH3:6])[CH:4]=1>>[CH3:1][O:2][C:3]1[CH:33]2[C:34]3([CH:11]4[CH2:12][C:13]([c:15]5[c:25]([OH:26])[c:24]6[c:19]([cH:20][cH:21][cH:22][cH:23]6)[c:17]([OH:18])[c:16]5[C:10]4=[N:9][CH:8]([C:27]#[C:28][CH:29]=[CH:30][C:31]#[C:32]2)[C:7]3=[C:5]([CH3:6])[CH:4]=1)=[O:14])[CH:35]=[O:36]
  evidence: In vitro assay, Site-directed mutagenesis, Knock-out studies; doi:10.1021/jacs.2c08957

References: doi:10.1021/jacs.2c08957